Left side:
- guanidine [guanidinium] (outside): CHEBI:30087; formula CH6N3, charge 1; SMILES NC(N)=[NH2+]
Right side:
- guanidine [guanidinium] (inside): CHEBI:30087; formula CH6N3, charge 1; SMILES NC(N)=[NH2+]
Reaction SMILES (left to right): NC(N)=[NH2+]>>NC(N)=[NH2+]
Status: approved, transport across a membrane, chemically balanced.

Enzymes curated in Swiss-Prot (23 proteins, 9 organisms):
- Homo sapiens (Human): SLC22A2, Solute carrier family 22 member 2 (O15244; experimental; PMID:12089365); SLC22A1, Solute carrier family 22 member 1 (O15245; by similarity); SLC22A3, Solute carrier family 22 member 3 (O75751; experimental; PMID:10966924); CHRNA7, Neuronal acetylcholine receptor subunit alpha-7 (P36544; experimental; PMID:33735609); SLC29A4, Equilibrative nucleoside transporter 4 (Q7RTT9; experimental; PMID:16099839)
- Mus musculus (Mouse): Slc22a1, Solute carrier family 22 member 1 (O08966; by similarity); Slc22a2, Solute carrier family 22 member 2 (O70577; by similarity); Chrna7, Neuronal acetylcholine receptor subunit alpha-7 (P49582; by similarity); Slc29a4, Equilibrative nucleoside transporter 4 (Q8R139; by similarity); Slc22a3, Solute carrier family 22 member 3 (Q9WTW5; experimental; PMID:10966924)
- Rattus norvegicus (Rat): Slc22a3, Solute carrier family 22 member 3 (O88446; by similarity); Chrna7, Neuronal acetylcholine receptor subunit alpha-7 (Q05941); Slc22a1, Solute carrier family 22 member 1 (Q63089; experimental; PMID:11502595, PMID:11758759, PMID:15662044); Slc22a2, Solute carrier family 22 member 2 (Q9R0W2; experimental; PMID:11758759)
- Bos taurus (Bovine): SLC22A1, Solute carrier family 22 member 1 (A7MBE0; by similarity); CHRNA7, Neuronal acetylcholine receptor subunit alpha-7 (P54131; by similarity)
- Gallus gallus (Chicken): CHRNA7, Neuronal acetylcholine receptor subunit alpha-7 (P22770; by similarity)
- Macaca mulatta (Rhesus macaque): CHRNA7, Neuronal acetylcholine receptor subunit alpha-7 (Q866A2; by similarity)
- Oryctolagus cuniculus (Rabbit): SLC22A1, Solute carrier family 22 member 1 (O77504; by similarity); SLC22A2, Solute carrier family 22 member 2 (Q8MJI6; by similarity)
- Pongo abelii (Sumatran orangutan) (Pongo pygmaeus abelii): SLC22A2, Solute carrier family 22 member 2 (Q5R5H7; by similarity)
- Sus scrofa (Pig): SLC22A2, Solute carrier family 22 member 2 (O02713; by similarity); SLC22A1, Solute carrier family 22 member 1 (Q863T6; by similarity)

Literature: PMID:11502595

These participants make up RHEA:73883: guanidine(out) = guanidine(in)
